# BCS1L
Type: protein
Organism: Homo sapiens
Identifier: Q9Y276
Protein name: Mitochondrial chaperone BCS1

Targets:
BCS1L up-regulates Mitochondrial_biogenesis (phenotype) (indirect). PMID 18628306
BCS1L up-regulates the activity of LETM1 by binding. PMID 18628306